Glycogen synthase kinase-3B (GSK-3B) diminishes Beta-Catenin levels, a key player in the Wnt signaling pathway, by phosphorylating Serine/Threonine (Ser/Thr) sites at its N-terminal end
Integrated Molecular and Histological Insights for Targeted Therapies in Mesenchymal Sinonasal Tract Tumors. Cosima C. Hoch, et al. Curr Oncol Rep. 2024 Feb 20;26(3). PMC10920452, F2

Glycogen synthase kinase-3β (GSK-3β) diminishes β-Catenin levels, a key player in the Wnt signaling pathway, by phosphorylating Serine/Threonine (Ser/Thr) sites at its N-terminal end. This leads to ubiquitination and subsequent breakdown by proteasomes. In sinonsal glomangiopericytoma (SGP), mutations in the CTNNB1 gene, which alter one of the vital Ser/Thr sites in the β-catenin’s GSK-3β region, lead to the stabilization of β-catenin. This, in turn, activates the β-catenin/T-cell factor/lymphoid enhancer factor (TCF/LEF) target genes. LRP, lipoprotein receptor-related proteins; CK1α, casein kinase 1α; APC, adenomatous polyposis coli (Figure created using BioRender, Toronto, ON, Canada)

Text mining of the figure suggests these Homo sapiens genes: RPSA, LRP1, PTPRA, MVP, WNT1, WNT2, WNT2B, WNT3, WNT3A, WNT4, WNT6, WNT7A, WNT7B, WNT8A, WNT8B, WNT9A, WNT9B, WNT10A, WNT10B, WNT11, WNT16, WNT5A, WNT5B, FZD1, FZD10, FZD2, FZD3, FZD4, FZD5, FZD6, FZD7, FZD8, FZD9, SH3TC2, CSNK1A1, CTNNB1, AXIN1, AXIN2, APC, PROC, HNF4A
